Glucose-dependent insulinotropic receptor (gene GPR119, UniProt Q8TDV5, HMDBP13916); also called G-protein coupled receptor 119

Organism: Homo sapiens
Specific function: Receptor for the endogenous fatty-acid ethanolamide oleoylethanolamide (OEA) and lysophosphatidylcholine (LPC). Functions as a glucose-dependent insulinotropic receptor. The activity of this receptor is mediated by G proteins which activate adenylate cyclase. Seems to act through a G(s) mediated pathway.
Domains: 7tm_1 (PF00001)

Associated metabolites:
Lysophosphatidylcholine

Pathways:
cAMP signaling pathway (map04024); Insulin secretion (map04911)

Gene Ontology:
Biological process: regulation of metabolic process; adenylate cyclase-activating G-protein coupled receptor signaling pathway; insulin secretion
Cellular component: integral to membrane; cytoplasm; receptor complex; plasma membrane
Molecular function: phosphatidylcholine binding; G protein-coupled receptor activity

References:
PMID 15489334, PMID 15772651, PMID 12044878, PMID 14623098, PMID 15607732, PMID 16517404